TULP
Organism: Homo sapiens
Source: CellChatDB, pathway

Members (6):
AXL, MERTK, TUB, TULP1, TULP2, TYRO3